RHEA:33651: (9Z,12Z)-octadecadienoate + ATP + CoA = (9Z,12Z)-octadecadienoyl-CoA + AMP + diphosphate

Participants:
- (9Z,12Z)-octadecadienoate [linoleate]: CHEBI:30245; formula C18H31O2, charge -1; SMILES CCCCC/C=C\C/C=C\CCCCCCCC(=O)[O-]
- ATP [ATP(4−)]: CHEBI:30616; formula C10H12N5O13P3, charge -4; SMILES Nc1ncnc2c1ncn2[C@@H]1O[C@H](COP(=O)([O-])OP(=O)([O-])OP(=O)([O-])[O-])[C@@H](O)[C@H]1O
- CoA [coenzyme A(4−)]: CHEBI:57287; formula C21H32N7O16P3S, charge -4; SMILES CC(C)(COP(=O)([O-])OP(=O)([O-])OC[C@H]1O[C@@H](n2cnc3c(N)ncnc32)[C@H](O)[C@@H]1OP(=O)([O-])[O-])[C@@H](O)C(=O)NCCC(=O)NCCS
- (9Z,12Z)-octadecadienoyl-CoA [linoleoyl-CoA(4−)]: CHEBI:57383; formula C39H62N7O17P3S, charge -4; SMILES CCCCC/C=C\C/C=C\CCCCCCCC(=O)SCCNC(=O)CCNC(=O)[C@H](O)C(C)(C)COP(=O)([O-])OP(=O)([O-])OC[C@H]1O[C@@H](n2cnc3c(N)ncnc32)[C@H](O)[C@@H]1OP(=O)([O-])[O-]
- AMP [adenosine 5'-monophosphate(2−)]: CHEBI:456215; formula C10H12N5O7P, charge -2; SMILES Nc1ncnc2c1ncn2[C@@H]1O[C@H](COP(=O)([O-])[O-])[C@@H](O)[C@H]1O
- diphosphate [diphosphate(3−)]: CHEBI:33019; formula HO7P2, charge -3; SMILES O=P([O-])([O-])OP(=O)([O-])O
Reaction SMILES (left to right): CCCCC/C=C\C/C=C\CCCCCCCC(=O)[O-].NC1=NC=NC2=C1N=CN2[C@@H]1O[C@H](COP(=O)([O-])OP(=O)([O-])OP(=O)([O-])[O-])[C@@H](O)[C@H]1O.CC(C)(COP(=O)([O-])OP(=O)([O-])OC[C@H]1O[C@@H](N2C=NC3=C2N=CN=C3N)[C@H](O)[C@@H]1OP(=O)([O-])[O-])[C@@H](O)C(=O)NCCC(=O)NCCS>>CCCCC/C=C\C/C=C\CCCCCCCC(=O)SCCNC(=O)CCNC(=O)[C@H](O)C(C)(C)COP(=O)([O-])OP(=O)([O-])OC[C@H]1O[C@@H](N2C=NC3=C2N=CN=C3N)[C@H](O)[C@@H]1OP(=O)([O-])[O-].NC1=NC=NC2=C1N=CN2[C@@H]1O[C@H](COP(=O)([O-])[O-])[C@@H](O)[C@H]1O.O=P([O-])([O-])OP(=O)([O-])O
Status: approved, chemically balanced.
Gene Ontology function: GO:0004467 long-chain fatty acid-CoA ligase activity
Cross-references: Reactome R-HSA-2046098.2
Specific form of: a long-chain fatty acid + ATP + CoA = a long-chain fatty acyl-CoA + AMP + diphosphate (RHEA:15421)

Enzymes curated in Swiss-Prot (36 proteins, 11 organisms):
- Arabidopsis thaliana (Mouse-ear cress): 4CLL9, 4-coumarate--CoA ligase-like 9 (Q84P23; physiological direction left-to-right; experimental; PMID:18267944); LACS7, Long chain acyl-CoA synthetase 7, peroxisomal (Q8LKS5; physiological direction left-to-right; experimental; PMID:12366803); LACS6, Long chain acyl-CoA synthetase 6, peroxisomal (Q8LPS1; physiological direction left-to-right; experimental; PMID:12366803); 4CLL7, 4-coumarate--CoA ligase-like 7 (Q9M0X9; physiological direction left-to-right; experimental; PMID:18267944)
- Homo sapiens (Human): ACSL4, Long-chain-fatty-acid--CoA ligase 4 (O60488; physiological direction left-to-right; by similarity); ACSL3, Fatty acid CoA ligase Acsl3 (O95573; by similarity); ACSL1, Long-chain-fatty-acid--CoA ligase 1 (P33121; physiological direction left-to-right; curator inference; PMID:21242590); ACSBG2, Long-chain-fatty-acid--CoA ligase ACSBG2 (Q5FVE4; physiological direction left-to-right; experimental; PMID:16762313); SLC27A3, Long-chain fatty acid transport protein 3 (Q5K4L6; physiological direction left-to-right; experimental; PMID:23936004); ACSBG1, Long-chain-fatty-acid--CoA ligase ACSBG1 (Q96GR2; physiological direction left-to-right; experimental; PMID:12975357); ACSL6, Long-chain-fatty-acid--CoA ligase 6 (Q9UKU0; physiological direction left-to-right; experimental; PMID:34602568); ACSL5, Long-chain-fatty-acid--CoA ligase 5 (Q9ULC5; physiological direction left-to-right; by similarity)
- Mus musculus (Mouse): Slc27a3, Long-chain fatty acid transport protein 3 (O88561; physiological direction left-to-right; by similarity); Acsl1, Long-chain-fatty-acid--CoA ligase 1 (P41216; physiological direction left-to-right; curator inference; PMID:21245374); Acsbg2, Long-chain-fatty-acid--CoA ligase ACSBG2 (Q2XU92; physiological direction left-to-right; by similarity); Acsl5, Long-chain-fatty-acid--CoA ligase 5 (Q8JZR0; physiological direction left-to-right; by similarity); Acsl6, Long-chain-fatty-acid--CoA ligase 6 (Q91WC3; physiological direction left-to-right; by similarity); Acsbg1, Long-chain-fatty-acid--CoA ligase ACSBG1 (Q99PU5; physiological direction left-to-right; experimental; PMID:14516277); Acsl3, Fatty acid CoA ligase Acsl3 (Q9CZW4; by similarity); Acsl4, Long-chain-fatty-acid--CoA ligase 4 (Q9QUJ7; physiological direction left-to-right; by similarity)
- Rattus norvegicus (Rat): Acsbg2, Long-chain-fatty-acid--CoA ligase ACSBG2 (A1L1K7; physiological direction left-to-right; by similarity); Acsl4, Long-chain-fatty-acid--CoA ligase 4 (O35547; physiological direction left-to-right; experimental; PMID:28209804, PMID:9096315); Acsl5, Long-chain-fatty-acid--CoA ligase 5 (O88813; physiological direction left-to-right; experimental; PMID:9722683); Acsl1, Long-chain-fatty-acid--CoA ligase 1 (P18163; physiological direction left-to-right; by similarity); Acsl6, Long-chain-fatty-acid--CoA ligase 6 (P33124; physiological direction left-to-right; by similarity); Acsl3, Fatty acid CoA ligase Acsl3 (Q63151; experimental; PMID:8663269); Acsbg1, Long-chain-fatty-acid--CoA ligase ACSBG1 (Q924N5; physiological direction left-to-right; by similarity)
- Saccharomyces cerevisiae (strain ATCC 204508 / S288c) (Baker's yeast): FAA1, Long-chain-fatty-acid--CoA ligase 1 (P30624; physiological direction left-to-right; experimental; PMID:8206942); FAA3, Long-chain-fatty-acid--CoA ligase 3 (P39002; physiological direction left-to-right; experimental; PMID:8206942); FAA2, Long-chain-fatty-acid--CoA ligase 2 (P39518; physiological direction left-to-right; experimental; PMID:8206942)
- Bos taurus (Bovine): ACSBG1, Long-chain-fatty-acid--CoA ligase ACSBG1 (Q2KHW5; physiological direction left-to-right; by similarity)
- Cavia porcellus (Guinea pig): ACSL1, Long-chain-fatty-acid--CoA ligase 1 (Q9JID6; physiological direction left-to-right; by similarity)
- Gallus gallus (Chicken): ACSBG2, Long-chain-fatty-acid--CoA ligase ACSBG2 (Q5ZKR7; physiological direction left-to-right; by similarity)
- Macaca fascicularis (Crab-eating macaque) (Cynomolgus monkey): ACSBG1, Long-chain-fatty-acid--CoA ligase ACSBG1 (Q4R4P9; physiological direction left-to-right; by similarity)
- Pongo abelii (Sumatran orangutan) (Pongo pygmaeus abelii): ACSL3, Fatty acid CoA ligase Acsl3 (Q5R668; by similarity)
- Xenopus laevis (African clawed frog): acsbg2, Long-chain-fatty-acid--CoA ligase ACSBG2 (Q7ZYC4; physiological direction left-to-right; by similarity)

Literature: PMID:34602568, PMID:16762313, PMID:12366803, PMID:18267944, PMID:9722683, PMID:8206942, PMID:23936004
